vacuolar fusion protein CCZ1, fungi type
KEGG ortholog K21156
Symbol: CCZ1

## Pathways
* Autophagy - yeast (map04138)
* Phagosome (map04145)

## Functional classification
* KEGG Orthology (KO) > Brite Hierarchies > Protein families: genetic information processing > Membrane trafficking
* Membrane trafficking > Endosome - Lysosome transport > Others > Others

## Genes in model organisms
* Saccharomyces cerevisiae (budding yeast): CCZ1

## Cross-references
* GO: 0005085

## References
* Kucharczyk R et al. The novel protein Ccz1p required for vacuolar assembly in Saccharomyces cerevisiae functions in the same transport pathway as Ypt7p. J Cell Sci 113 Pt 23:4301-11 (2000)
* Wang CW et al. The Ccz1-Mon1 protein complex is required for the late step of multiple vacuole delivery pathways. J Biol Chem 277:47917-27 (2002) doi:10.1074/jbc.M208191200
